MED1 (SGD:S000006274)
Organism: Saccharomyces cerevisiae S288C
Type: Gene Ontology causal activity model

Annotated activities:
- MED1 has no recorded molecular function [GO_REF:0000015]
- MED1 acts in negative regulation of transcription by RNA polymerase II [PMID 9892641]
- MED1 acts in positive regulation of transcription by RNA polymerase II [PMID 9892641]
Other statements:
- MED1 (part of core mediator complex) [PMID 9891034]